A KEGG module

## Reaction steps
1) 2-Methylbutanoyl-CoA => 6,8a-Seco-6,8a-deoxy-5-oxoavermectin ''1a'' aglycone. 2-Methylbutanoyl-CoA + 5 Methylmalonyl-CoA + 7 Malonyl-CoA + 9 NADPH + 9 H+ <=> 6,8a-Seco-6,8a-deoxy-5-oxoavermectin ''1a'' aglycone + 12 CO2 + 13 CoA + 6 H2O + 9 NADP+ (R06481); catalysed by avermectin polyketide synthase AveA1 (aveA1, K14371), avermectin polyketide synthase AveA2 (aveA2, K24567), avermectin polyketide synthase AveA3 (aveA3, K24568), avermectin polyketide synthase AveA4 (aveA4, K24569).
2) 6,8a-Seco-6,8a-deoxy-5-oxoavermectin ''1a'' aglycone => 5-Oxoavermectin ''1a'' aglycone. 6,8a-Seco-6,8a-deoxy-5-oxoavermectin ''1a'' aglycone + NADPH + Oxygen <=> 5-Oxoavermectin ''1a'' aglycone + NADP+ + H2O (R06467, EC 1.14.-.-); catalysed by cytochrome P450 hydroxylase (aveE, CYP171A, K14372).
3) 5-Oxoavermectin ''1a'' aglycone => Avermectin B1a aglycone. 5-Oxoavermectin ''1a'' aglycone + NADPH + H+ <=> Avermectin B1a aglycone + NADP+ (R06473); catalysed by C-5 ketoreductase (aveF, K14373).
4) Avermectin B1a aglycone => Avermectin A1a aglycone. Avermectin B1a aglycone + S-Adenosyl-L-methionine <=> Avermectin A1a aglycone + S-Adenosyl-L-homocysteine (R06477, EC 2.1.1.-); catalysed by avermectin B 5-O-methyltransferase (aveD, K14374).
5) Avermectin A1a aglycone => Avermectin A1a monosaccharide. Avermectin A1a aglycone + dTDP-L-oleandrose <=> Avermectin A1a monosaccharide + dTDP (R06490, EC 2.4.1.-); catalysed by dTDP-L-oleandrosyltransferase (aveBI, K14375).
6) Avermectin A1a monosaccharide => Avermectin A1a. Avermectin A1a monosaccharide + dTDP-L-oleandrose <=> Avermectin A1a + dTDP (R06491, EC 2.4.1.-); catalysed by dTDP-L-oleandrosyltransferase (aveBI, K14375).
7) From the product of step 3: Avermectin B1a aglycone => Avermectin B1a monosaccharide. Avermectin B1a aglycone + dTDP-L-oleandrose <=> Avermectin B1a monosaccharide + dTDP (R06488, EC 2.4.1.-); catalysed by dTDP-L-oleandrosyltransferase (aveBI, K14375).
8) Avermectin B1a monosaccharide => Avermectin B1a. Avermectin B1a monosaccharide + dTDP-L-oleandrose <=> Avermectin B1a + dTDP (R06489, EC 2.4.1.-); catalysed by dTDP-L-oleandrosyltransferase (aveBI, K14375).
9) New starting compound: 2-Methylpropanoyl-CoA => 6,8a-Seco-6,8a-deoxy-5-oxoavermectin ''1b'' aglycone. 2-Methylpropanoyl-CoA + 5 Methylmalonyl-CoA + 7 Malonyl-CoA + 9 NADPH + 9 H+ <=> 6,8a-Seco-6,8a-deoxy-5-oxoavermectin ''1b'' aglycone + 12 CO2 + 13 CoA + 6 H2O + 9 NADP+ (R06483); catalysed by avermectin polyketide synthase AveA1 (aveA1, K14371), avermectin polyketide synthase AveA2 (aveA2, K24567), avermectin polyketide synthase AveA3 (aveA3, K24568), avermectin polyketide synthase AveA4 (aveA4, K24569).
10) 6,8a-Seco-6,8a-deoxy-5-oxoavermectin ''1b'' aglycone => 5-Oxoavermectin ''1b'' aglycone. 6,8a-Seco-6,8a-deoxy-5-oxoavermectin ''1b'' aglycone + NADPH + Oxygen <=> 5-Oxoavermectin ''1b'' aglycone + NADP+ + H2O (R06470, EC 1.14.-.-); catalysed by cytochrome P450 hydroxylase (aveE, CYP171A, K14372).
11) 5-Oxoavermectin ''1b'' aglycone => Avermectin B1b aglycone. 5-Oxoavermectin ''1b'' aglycone + NADPH + H+ <=> Avermectin B1b aglycone + NADP+ (R06475); catalysed by C-5 ketoreductase (aveF, K14373).
12) Avermectin B1b aglycone => Avermectin A1b aglycone. Avermectin B1b aglycone + S-Adenosyl-L-methionine <=> Avermectin A1b aglycone + S-Adenosyl-L-homocysteine (R06479, EC 2.1.1.-); catalysed by avermectin B 5-O-methyltransferase (aveD, K14374).
13) Avermectin A1b aglycone => Avermectin A1b monosaccharide. Avermectin A1b aglycone + dTDP-L-oleandrose <=> Avermectin A1b monosaccharide + dTDP (R06498, EC 2.4.1.-); catalysed by dTDP-L-oleandrosyltransferase (aveBI, K14375).
14) Avermectin A1b monosaccharide => Avermectin A1b. Avermectin A1b monosaccharide + dTDP-L-oleandrose <=> Avermectin A1b + dTDP (R06499, EC 2.4.1.-); catalysed by dTDP-L-oleandrosyltransferase (aveBI, K14375).
15) From the product of step 11: Avermectin B1b aglycone => Avermectin B1b monosaccharide. Avermectin B1b aglycone + dTDP-L-oleandrose <=> Avermectin B1b monosaccharide + dTDP (R06496, EC 2.4.1.-); catalysed by dTDP-L-oleandrosyltransferase (aveBI, K14375).
16) Avermectin B1b monosaccharide => Avermectin B1b. Avermectin B1b monosaccharide + dTDP-L-oleandrose <=> Avermectin B1b + dTDP (R06497, EC 2.4.1.-); catalysed by dTDP-L-oleandrosyltransferase (aveBI, K14375).

## Required orthologs, block by block
1) complex of avermectin polyketide synthase AveA1 (aveA1, K14371) + avermectin polyketide synthase AveA2 (aveA2, K24567) + avermectin polyketide synthase AveA3 (aveA3, K24568) + avermectin polyketide synthase AveA4 (aveA4, K24569)
2) cytochrome P450 hydroxylase (aveE, CYP171A, K14372)
3) C-5 ketoreductase (aveF, K14373)
4) avermectin B 5-O-methyltransferase (aveD, K14374)
5) dTDP-L-oleandrosyltransferase (aveBI, K14375)

## Logical definition
K14371+K24567+K24568+K24569 K14372 K14373 K14374 K14375

Name of this module: Avermectin biosynthesis, 2-methylbutanoyl-CoA/isobutyryl-CoA => 6,8a-Seco-6,8a-deoxy-5-oxoavermectin 1a/1b aglycone => avermectin A1a/B1a/A1b/B1b
KEGG module M00777
Class: Pathway modules > Biosynthesis of terpenoids and polyketides > Macrolide biosynthesis

## Pathways
* Biosynthesis of 12-, 14- and 16-membered macrolides (map00522)
* Metabolic pathways (map01100)
* Biosynthesis of secondary metabolites (map01110)
